Possible Homo sapiens genes, matched automatically to the figure's text: S100A11, CTNNB1, SMAD4, SMAD2, SMAD3
Possible Mus musculus genes, matched automatically to the figure's text: S100a11, Ctnnb1, Smad4, Smad2, Smad3

Caption: Signaling pathways for S100A11-mediated cell proliferation and growth. (1) The Wnt signaling pathway. S100A11 accelerates the entry of β-Catenin into the nucleus, thereby regulating the downstream Wnt target genes. (2) The TGF-β signaling pathway. Under the stimulation of TGF-β, S100A11 promotes the SMAD2/3 to form a complex with SMAD4, the complex then enters into the nucleus and controls the expression of target genes. (3) The PI3K/AKT signaling pathway. S100A11 is first secreted outside the cell and then binds to the RAGE receptor to induce the expression of EGF genes through the Akt signaling pathway. CREB, cAMP response element-binding protein; EGFs, epidermal growth factors. (4) The NF-κB signaling pathway. S100A11 promotes the phosphorylation of I-κB, which then leads to the activation and nuclear migration of NF-κB to regulate the expression of target genes. All of the above four processes ultimately promote cell proliferation and growth. The circled “P” represents phosphorylation.
Paper: The Calcium Binding Protein S100A11 and Its Roles in Diseases. Linqiang Zhang, et al. Front Cell Dev Biol. 2021;9:693262. PMC8226020, F5
Pathway figure: Calcium Binding Protein S100A11 and Its Roles in Diseases
